NME2P1 (Homo sapiens): relations recorded in Comparative Toxicogenomics Database

NME2P1 is affected by Bisphenol B [PMID 34186270]; FR900359 [PMID 37730182]; bisphenol A [PMID 29275510]; paracetamol [PMID 22230336]; sulforaphane.